Relations of Homo sapiens SNORD114-24 in Comparative Toxicogenomics Database, through Pathway Commons

SNORD114-24 is affected by methylisothiazolinone [PMID 31629900].